Pathway figure: Inflammatory response is mediated by the nuclear factor K-light-chain-enhancer of activated B cells (NFKB), hypoxia-inducible factor (HIF)-1A, and reactive nitrogen species (RNS (e.g., ONOO−)) production
Paper: Regenerative Effects of Heme Oxygenase Metabolites on Neuroinflammatory Diseases. Huiju Lee, et al. Int J Mol Sci. 2019 Jan;20(1):78. PMC6337166, F1

Caption: Inflammatory response is mediated by the nuclear factor κ-light-chain-enhancer of activated B cells (NF-κB), hypoxia-inducible factor (HIF)-1α, and reactive nitrogen species (RNS (e.g., ONOO−)) production. This is strongly associated with glia scar formation, pericyte cell death, and invasion of monocytes in the acute phase of various vascular injuries such as stroke, traumatic brain injury (TBI), diabetic retinopathy, and Alzheimer’s disease (AD). Heme oxygenase (HO) metabolites, such as carbon monoxide (CO) and bilirubin (BR) play a role in anti-inflammation and cytoprotection through inhibiting the NF-κB-mediated production of various cytokines. After CO treatment, CO-mediated HO-1 induction in endothelial cells (ECs) may facilitate angiogenesis partly via crosstalk between HO/CO and endothelial nitric oxide synthase (eNOS)/nitric oxide (NO). In addition, the HO metabolites CO and BR may stimulate neurogenesis partly via a Ca2+/calmodulin-mediated neuronal NOS (nNOS)/NO pathway in neural stem cells (NSCs).
